Chorismate biosynthesis in Clostridium botulinum (strain Alaska E43 / Type E3)

Class: Metabolic intermediate biosynthesis

Sub-pathway: chorismate from D-erythrose 4-phosphate and phosphoenolpyruvate
Step 2 of 7: 3-dehydroquinate synthase, gene aroB (CLH_2893), UniProt B2UYK8, EC 4.2.3.4
  7-phospho-2-dehydro-3-deoxy-D-arabino-heptonate = 3-dehydroquinate + phosphate [RHEA:21968]
  Cofactors: Co(2+), Zn(2+), NAD(+)
  Location: Cytoplasm
  Function: Catalyzes the conversion of 3-deoxy-D-arabino-heptulosonate 7-phosphate (DAHP) to dehydroquinate (DHQ).
  Evidence for the pathway: by sequence model
Step 5 of 7: Shikimate kinase, gene aroK (CLH_2888), UniProt B2UYK3, EC 2.7.1.71
  shikimate + ATP = 3-phosphoshikimate + ADP + H(+) [RHEA:13121]
  Cofactors: Mg(2+)
  Location: Cytoplasm
  Function: Catalyzes the specific phosphorylation of the 3-hydroxyl group of shikimic acid using ATP as a cosubstrate.
  Evidence for the pathway: by sequence model
Step 6 of 7: 3-phosphoshikimate 1-carboxyvinyltransferase, gene aroA (CLH_2892), UniProt B2UYK7, EC 2.5.1.19
  3-phosphoshikimate + phosphoenolpyruvate => 5-O-(1-carboxyvinyl)-3-phosphoshikimate + phosphate [RHEA:21256]
  Location: Cytoplasm
  Function: Catalyzes the transfer of the enolpyruvyl moiety of phosphoenolpyruvate (PEP) to the 5-hydroxyl of shikimate-3-phosphate (S3P) to produce enolpyruvyl shikimate-3-phosphate and inorganic phosphate.
  Evidence for the pathway: by sequence model
